A mathematical model

Component cell
  values: V = -90.7796 mV, R = 8.3143 joule per mole kelvin, T = 310.15 kelvin, F = 96.4867 coulomb per millimole, Cm = 153.4 pF, failing = 0, stim_offset = 0 ms, stim_period = 1000 ms, stim_duration = 3 ms, stim_amplitude = -15 uA per uF, V_clamp = 0, V_hold = -60 mV, V_step = 0 mV
  FonRT = F / (R * T)
  past = floor(time / stim_period) * stim_period
  i_Stim = {stim_amplitude if time - past >= stim_offset and time - past <= stim_offset + stim_duration; otherwise 0}
  I_tot = i_Na + i_Ca + i_to + i_Kr + i_Ks + i_K1 + i_NaCa + i_NaK + i_b_Na + i_b_Ca + i_Stim
  d(V)/dtime = dVdt
  dVdt = {(V_hold - V) / 1 if V_clamp = 1 and (time <= 500 or time > 800); (V_step - V) / 1 if V_clamp = 1 and time > 500 and time <= 800; otherwise (-1) * I_tot}
Component INa
  values: g_Na = 16 mS per uF
  i_Na = g_Na * m^3 * h * j * (V - E_Na)
  E_Na = ln(Nao / Nai) / FonRT
Component INa_m_gate
  values: m = 0.000585526
  alpha_m = {0.32 * (V + 47.13) / (1 - exp((-0.1) * (V + 47.13))) if abs(V + 47.13) > 0.001; otherwise 3.2}
  beta_m = 0.08 * exp((-V) / 11)
  d(m)/dtime = alpha_m * (1 - m) - beta_m * m
Component INa_h_gate
  values: h = 0.995866
  alpha_h = {0.135 * exp((80 + V) / (-6.8)) if V < -40; otherwise 0}
  beta_h = {3.56 * exp(0.079 * V) + 310000 * exp(0.35 * V) if V < -40; otherwise 1 / (0.13 * (1 + exp((-(V + 10.66)) / 11.1)))}
  d(h)/dtime = alpha_h * (1 - h) - beta_h * h
Component INa_j_gate
  values: j = 0.997011
  alpha_j = {((-127140) * exp(0.244 * V) - 3.474e-05 * exp((-0.04391) * V)) * (V + 37.78) / (1 + exp(0.311 * (V + 79.23))) if V < -40; otherwise 0}
  beta_j = {0.1212 * exp((-0.01052) * V) / (1 + exp((-0.1378) * (V + 40.14))) if V < -40; otherwise 0.3 * exp((-2.535e-07) * V) / (1 + exp((-0.1) * (V + 32)))}
  d(j)/dtime = alpha_j * (1 - j) - beta_j * j
Component ICa
  values: g_Ca_max = 0.064 mS per uF
  i_Ca = g_Ca_max * d * f * f_Ca * (V - E_Ca)
  E_Ca = ln(Cao / Cai) / (2 * FonRT)
Component ICa_d_gate
  values: d = 2.50653e-10
  alpha_d = 14.9859 / (16.6813 * sqrt(2 * pi)) * exp((-((V - 22.36) / 16.6813)^2) / 2)
  beta_d = 0.1471 - 5.3 / (14.93 * sqrt(2 * pi)) * exp((-((V - 6.2744) / 14.93)^2) / 2)
  d(d)/dtime = alpha_d * (1 - d) - beta_d * d
Component ICa_f_gate
  values: f = 0.921304
  alpha_f = 0.006872 / (1 + exp((V - 6.1546) / 6.1223))
  beta_f = (0.0687 * exp((-0.1081) * (V + 9.8255)) + 0.0112) / (1 + exp((-0.2779) * (V + 9.8255))) + 0.0005474
  d(f)/dtime = alpha_f * (1 - f) - beta_f * f
Component ICa_f_Ca_gate
  values: Km_Ca = 0.0006 mM
  f_Ca = Km_Ca / (Km_Ca + Cai)
Component Ito
  g_to_max = {0.3 if failing = 0; otherwise 0.191}
  i_to = g_to_max * r * t * (V - E_to)
  E_to = ln((0.043 * Nao + Ko) / (0.043 * Nai + Ki)) / FonRT
Component Ito_r_gate
  values: r = 1.75032e-05
  d(r)/dtime = alpha_r * (1 - r) - beta_r * r
  alpha_r = 0.5266 * exp((-0.0166) * (V - 42.2912)) / (1 + exp((-0.0943) * (V - 42.2912)))
  beta_r = (5.186e-05 * V + 0.5149 * exp((-0.1344) * (V - 5.0027))) / (1 + exp((-0.1348) * (V - 5.186e-05)))
Component Ito_t_gate
  values: t = 0.999897
  d(t)/dtime = alpha_t * (1 - t) - beta_t * t
  alpha_t = (5.612e-05 * V + 0.0721 * exp((-0.173) * (V + 34.2531))) / (1 + exp((-0.1732) * (V + 34.2531)))
  beta_t = (0.0001215 * V + 0.0767 * exp((-1.66e-09) * (V + 34.0235))) / (1 + exp((-0.1604) * (V + 34.0235)))
Component IKs
  values: g_Ks_max = 0.02 mS per uF
  i_Ks = g_Ks_max * Xs^2 * (V - E_Ks)
  E_Ks = ln((0.01833 * Nao + Ko) / (0.01833 * Nai + Ki)) / FonRT
Component IKs_Xs_gate
  values: Xs = 0.00885658
  d(Xs)/dtime = alpha_Xs * (1 - Xs) - beta_Xs * Xs
  alpha_Xs = 0.003013 / (1 + exp((7.4454 - (V + 10)) / 14.3171))
  beta_Xs = 0.00587 / (1 + exp((5.95 + V + 10) / 15.82))
Component IKr
  values: g_Kr_max = 0.015 mS per uF
  i_Kr = g_Kr_max * Xr * rik * (V - E_K)
  E_K = ln(Ko / Ki) / FonRT
  rik = 1 / (1 + exp((V + 26) / 23))
Component IKr_Xr_gate
  values: Xr = 0.000215523
  d(Xr)/dtime = alpha_Xr * (1 - Xr) - beta_Xr * Xr
  alpha_Xr = 0.005 * exp(0.0005266 * (V + 4.067)) / (1 + exp((-0.1262) * (V + 4.067)))
  beta_Xr = 0.016 * exp(0.0016 * (V + 65.66)) / (1 + exp(0.0783 * (V + 65.66)))
Component IK1
  g_K1_max = {2.5 if failing = 0; otherwise 2}
  i_K1 = g_K1_max * K1_infinity * (V - E_K1)
  E_K1 = ln(Ko / Ki) / FonRT
Component IK1_K1_gate
  K1_infinity = alpha_K1 / (alpha_K1 + beta_K1)
  alpha_K1 = 0.1 / (1 + exp(0.06 * (V - (E_K1 + 200))))
  beta_K1 = (3 * exp(0.0002 * (V + 100 + -E_K1)) + 1 * exp(0.1 * (V - (10 + E_K1)))) / (1 + exp((-0.5) * (V - E_K1)))
Component ICab
  g_b_Ca_max = {0.00085 if failing = 0; otherwise 0.0013}
  i_b_Ca = g_b_Ca_max * (V - E_Ca)
Component INab
  g_b_Na_max = {0.001 if failing = 0; otherwise 0}
  i_b_Na = g_b_Na_max * (V - E_Na)
Component INaK
  values: K_mNai = 10 mM, K_mKo = 1.5 mM
  I_NaK_max = {1.3 if failing = 0; otherwise 0.75}
  f_NaK = 1 / (1 + 0.1245 * exp((-0.1) * V * FonRT) + 0.0365 * sigma * exp((-V) * FonRT))
  sigma = 1 / 7 * (exp(Nao / 67.3) - 1)
  i_NaK = I_NaK_max * f_NaK * 1 / (1 + (K_mNai / Nai)^1.5) * Ko / (Ko + K_mKo)
Component INaCa
  values: K_mNa = 87.5 mM, K_mCa = 1.38 mM, K_sat = 0.1, eta = 0.35
  K_NaCa = {1000 if failing = 0; otherwise 1650}
  i_NaCa = K_NaCa * 1 / (K_mNa^3 + Nao^3) * 1 / (K_mCa + Cao) * 1 / (1 + K_sat * exp((eta - 1) * V * FonRT)) * (exp(eta * V * FonRT) * Nai^3 * Cao - exp((eta - 1) * V * FonRT) * Nao^3 * Cai)
Component Irel
  values: G_rel_max = 22 per ms, G_rel_overload = 3 per ms, K_mrel = 0.0008 mM, delta_Ca_ith = 5e-06 mM, APtrack = -1.37216e-136, APtrack2 = -7.58518e-136, APtrack3 = 4.82035e-05, Cainfluxtrack = -7.7112e-138 mM, OVRLDtrack = 1e-06, OVRLDtrack2 = 1e-06, OVRLDtrack3 = 1e-06, CSQNthresh = 0.7 mM, Logicthresh = 0.98
  d(APtrack)/dtime = {100 * (1 - APtrack) - 0.5 * APtrack if dVdt > 150; otherwise (-0.5) * APtrack}
  d(APtrack2)/dtime = {100 * (1 - APtrack2) - 0.5 * APtrack2 if APtrack < 0.2 and APtrack > 0.18; otherwise (-0.5) * APtrack2}
  d(APtrack3)/dtime = {100 * (1 - APtrack3) - 0.5 * APtrack3 if APtrack < 0.2 and APtrack > 0.18; otherwise (-0.01) * APtrack3}
  d(Cainfluxtrack)/dtime = {(-Cm) * (i_Ca - i_NaCa + i_b_Ca) / (2 * V_myo * F) if APtrack > 0.2; 0 if APtrack2 > 0.01 and APtrack <= 0.2; otherwise (-0.5) * Cainfluxtrack}
  d(OVRLDtrack)/dtime = {0 * 50 * (1 - OVRLDtrack) if 1 / (1 + K_mCSQN / Ca_JSR) > CSQNthresh and OVRLDtrack3 < 0.37 and APtrack3 < 0.37; otherwise (-0) * 0.5 * OVRLDtrack}
  d(OVRLDtrack2)/dtime = {0 * 50 * (1 - OVRLDtrack2) if OVRLDtrack > Logicthresh and OVRLDtrack2 < Logicthresh; otherwise (-0) * 0.5 * OVRLDtrack2}
  d(OVRLDtrack3)/dtime = {0 * 50 * (1 - OVRLDtrack3) if OVRLDtrack > Logicthresh and OVRLDtrack3 < Logicthresh; otherwise (-0) * 0.01 * OVRLDtrack3}
  G_rel = {1 * G_rel_max * (Cainfluxtrack - delta_Ca_ith) / (K_mrel + Cainfluxtrack - delta_Ca_ith) * (1 - APtrack2) * APtrack2 if Cainfluxtrack > delta_Ca_ith; 0 * G_rel_overload * (1 - OVRLDtrack2) * OVRLDtrack2 if Cainfluxtrack <= delta_Ca_ith and OVRLDtrack2 > 0; otherwise 0}
  i_rel = G_rel * (Ca_JSR - Cai)
Component Iup
  values: K_mup = 0.00092 mM
  I_up_max = {0.0045 if failing = 0; otherwise 0.0015}
  i_up = I_up_max * Cai / (Cai + K_mup)
Component Ileak
  K_leak = {0.00026 if failing = 0; otherwise 0.00017}
  i_leak = K_leak * Ca_NSR
Component Itr
  values: tau_tr = 180 ms
  i_tr = 1 * (Ca_NSR - Ca_JSR) / tau_tr
Component calcium_buffers_in_the_myoplasm
  values: K_mTn = 0.0005 mM, K_mCMDN = 0.00238 mM, Tn_max = 0.07 mM, CMDN_max = 0.05 mM, buffon = 1
  Cai_bufc = 1 / (1 + buffon * (CMDN_max * K_mCMDN / (K_mCMDN + Cai)^2 + Tn_max * K_mTn / (K_mTn + Cai)^2))
Component calcium_buffers_in_the_JSR
  values: CSQN_max = 10 mM, K_mCSQN = 0.8 mM
  Ca_JSR_bufc = 1 / (1 + CSQN_max * K_mCSQN / (K_mCSQN + Ca_JSR)^2)
Component Ionic_concentrations
  values: Nai = 10 mM, Nao = 138 mM, Cai = 0.0002 mM, Cao = 2 mM, Ki = 140 mM, Ko = 4 mM, Ca_JSR = 2.5 mM, Ca_NSR = 2.5 mM, preplength = 100 um, radius = 11 um
  volume = pi * preplength * radius^2
  V_myo = 0.68 * volume
  V_NSR = 0.0552 * volume
  V_JSR = 0.0048 * volume
  d(Nai)/dtime = (-1) * Cm * (i_Na + i_b_Na + i_NaCa * 3 + i_NaK * 3) / (V_myo * F)
  d(Ki)/dtime = (-1) * Cm * (i_to + i_Kr + i_K1 + i_Stim + i_Ks - 2 * i_NaK) / (V_myo * F)
  d(Cai)/dtime = Cai_bufc * ((-Cm) * (i_Ca - 2 * i_NaCa + i_b_Ca) / (2 * V_myo * F) + i_rel * V_JSR / V_myo + (i_leak - i_up) * V_NSR / V_myo)
  d(Ca_JSR)/dtime = Ca_JSR_bufc * (i_tr - i_rel)
  d(Ca_NSR)/dtime = (-1) * (i_leak + V_JSR / V_NSR * i_tr - i_up)

This is Simulation study of cellular electric properties in heart failure (CellML model, repository ModelEngineering/ExplorerSB).

Publication: PMID 9633920

This CellML model runs in both COR and PCEnv to replicate the published results. The units have been checked and they are consistent.
ABSTRACT: Patients with severe heart failure are at high risk of sudden cardiac death. In the majority of these patients, sudden cardiac death is thought to be due to ventricular tachyarrhythmias. Alterations of the electric properties of single myocytes in heart failure may favor the occurrence of ventricular arrhythmias in these patients by inducing early or delayed afterdepolarizations. Mathematical models of the cellular action potential and its underlying ionic currents could help to elucidate possible arrhythmogenic mechanisms on a cellular level. In the present study, selected ionic currents based on human data are incorporated into a model of the ventricular action potential for the purpose of studying the cellular electrophysiological consequences of heart failure. Ionic currents that are not yet sufficiently characterized in human ventricular myocytes are adopted from the action potential model developed by Luo and Rudy (LR model). The main results obtained from this model are as follows: The action potential in ventricular myocytes from failing hearts is longer than in nonfailing control hearts. The major underlying mechanisms for this prolongation are the enhanced activity of the Na+-Ca2+ exchanger, the slowed diastolic decay of the [Ca2+]i transient, and the reduction of the inwardly rectifying K+ current and the Na+-K+ pump current in myocytes of failing hearts. Furthermore, the fast and slow components of the delayed rectifier K+ current (I(Kr) and I(Ks), respectively) are of utmost importance in determining repolarization of the human ventricular action potential. In contrast, the influence of the transient outward K+ current on APD is only small in both cell groups. Inhibition of I(Kr) promotes the development of early afterdepolarizations in failing, but not nonfailing, myocytes. Furthermore, spontaneous Ca2+ release from the sarcoplasmic reticulum triggers a premature action potential only in failing myocytes. This model of the ventricular action potential and its alterations in heart failure is intended to serve as a tool for investigating the effects of therapeutic interventions on the electric excitability of the human ventricular myocardium.
The original paper reference is cited below:
Simulation study of cellular electric properties in heart failure, Leo Priebe and Dirk J. Beuckelmann, 1998, Circulation Research, 82, 1206-1223. PubMed ID: 9633920